Gene cluster studied by experiment.
Organism: Caldicellulosiruptor bescii DSM 6725
Genome: NC_012034, 939000-956668
Loci: ATHE_RS04240-ATHE_RS04290 (Athe_0847-Athe_0857)
Evidence: recombinant protein expression, SDS-PAGE, HPLC
PMID: 36218355+34060910

Genes in order:

ATHE_RS04240, 1-1671 (+): transporter, TC 3.A.1.1.29
ATHE_RS04245, 1782-2867 (+): uroporphyrinogen decarboxylase family protein
ATHE_RS04250, 3007-4683 (+): transporter, TC 3.A.1.1.10
ATHE_RS04255, 4806-5744 (+): transporter, TC 3.A.1.1.29
ATHE_RS04260, 5778-6677 (+): transporter, TC 3.A.1.1.29
ATHE_RS04265, 6795-8627 (+): transporter, TC 8.A.59.2.1
ATHE_RS04270, 8650-10179 (+): transcription factor, HTH_AraC,HTH_AraC,DBD-SUPERFAMILY + 0035607,DBD-SUPERFAMILY + 0035607
ATHE_RS04275, 10239-12320 (+): CAZyme, GH67
ATHE_RS04280, 12356-13975 (+): mannitol dehydrogenase family protein
ATHE_RS04285 (uxuA), 14006-15097 (+): mannonate dehydratase
ATHE_RS04290, 15237-17669 (+): CAZyme, GH2

Name of this entry: xylan degradation locus of Caldicellulosiruptor bescii DSM 6725 (PUL0696).